Allopregnanolone
Organism: Mus musculus

Receptors in cell-cell communication lists:
1. Gabra1 (Gamma-aminobutyric acid receptor subunit alpha-1): listed by MEBOCOST; metabolite receptor
2. Gabra2 (Gamma-aminobutyric acid receptor subunit alpha-2): listed by MEBOCOST; metabolite receptor
3. Gabra3 (Gamma-aminobutyric acid receptor subunit alpha-3): listed by MEBOCOST; metabolite receptor
4. Gabra4 (Gamma-aminobutyric acid receptor subunit alpha-4): listed by MEBOCOST; metabolite receptor
5. Gabra5 (Gamma-aminobutyric acid receptor subunit alpha-5): listed by MEBOCOST; metabolite receptor
6. Gabra6 (Gamma-aminobutyric acid receptor subunit alpha-6): listed by MEBOCOST; metabolite receptor